Ortholog: WD repeat, SAM and U-box domain-containing protein 1
KEGG ortholog K24764
Symbol: WDSUB1

[Genes in model organisms]
* Homo sapiens (human): WDSUB1
* Rattus norvegicus (rat): Wdsub1
